Curated chemical-gene interactions, Comparative Toxicogenomics Database
Organism: Homo sapiens

The compound metabolite results in decreased activity of protein:
- ACHE (PMID 33844597)

The compound results in decreased activity of protein:
- ACHE (PMID 33844597)

The compound metabolite affects the activity of protein:
- TP53 (PMID 35435491)

Compound: isazophos (MeSH C034091)
